One subsystem of plata_orig_xml (BioModels MODEL2408040005), a genome-scale metabolic model of an unnamed organism: 2 reactions and 1 gene.

1. HMBZ, EC 4.99.1.8
   pheme → hemozoin  (food_vacuole)
   Genes: PF14_0446

2. HMBZex
   hemozoin [food_vacuole] → hemozoin [extracellular]

Subsystem: Hemozoin production